Caption: Prostaglandin (PG) biosynthetic pathway. Bis-dioxygenation and cyclization of arachidonic acid at the cyclooxygenase active site of COX-1 or COX-2 yields PGG2. Reduction of the 15-hydroperoxyl group of PGG2 at the peroxidase active site of COX-1 or COX-2 yields PGH2. PGH2 serves as a substrate for five different synthases, producing four signaling PG products (PGE2, PGI2, PGF2α, and PGD2) or thromboxane A2 (TXA2). PGH2 is chemically unstable under physiological conditions, and in the absence of the synthase enzymes, it is hydrolyzed to a mixture of PGE2 and PGD2.
Paper: Structural and Chemical Biology of the Interaction of Cyclooxygenase with Substrates and Non-Steroidal Anti-Inflammatory Drugs. Carol A. Rouzer, et al. Chem Rev. 2020 Aug 12;120(15):7592-7641. PMC8253488, F1
Pathway figure: Structural and Chemical Biology of the Interaction of Cyclooxygenase with Substrates and Non-Steroidal Anti-Inflammatory Drugs
